VEA_000881 regulon
Vibrio angustum S14, RegPrecise 3

Biological process: Metabolite transport
Regulator family: GntR/MocR
Regulator locus tag: VAS14_15734
Regulog: VEA_000881 - Vibrionales
Regulator type: Transcription factor
Size: 1 genes in 1 operons
Method: comparative genomics reconstruction; positions are relative to the first gene's start codon

Regulated operons:
- PF00892. Site: ATCTGTACCCA-(13)-CTCTGTAACTT-(7)-ATCTGCACCAA at -105 (score 14.4). Genes: PF00892 (VAS14_15729): Permeases of the drug/metabolite transporter (DMT) superfamily.
